Network: Regulation of coagulation cascade, HCF2
KEGG network element N01521, Homo sapiens
Type: Reference

Definition:
SERPIND1 -| F2a

Steps:
1) SERPIND1 inhibits F2a (Thrombin).

Metabolites:
* Thrombin (C00752)

Genes:
* SERPIND1; serpin family D member 1 (GeneID 3053)

Network maps:
* Coagulation cascade (nt06514)

Pathways:
* Complement and coagulation cascades (hsa04610)

References:
* Yaron JR et al. Fibrinolytic Serine Proteases, Therapeutic Serpins and Inflammation: Fire Dancers and Firestorms. Front Cardiovasc Med 8:648947 (2021) doi:10.3389/fcvm.2021.648947
* Bhakuni T et al. Role of heparin and non heparin binding serpins in coagulation and angiogenesis: A complex interplay. Arch Biochem Biophys 604:128-42 (2016) doi:10.1016/j.abb.2016.06.018
